Identification of natural FGFR3 inhibitor for glioma using integrated computational and microRNA regulatory analysis
Identification of natural FGFR3 inhibitor for glioma using integrated computational and microRNA regulatory analysis. Shehla Javaid, et al. Sci Rep. 2026;16(NA). PMC13212756, F3

KEGG pathway representation (K05094) illustrating FGFR3-associated signaling in glioma

Candidate Homo sapiens genes, from OCR of the figure and alias matching: ATM, SOCS1, PTEN, TNC, ERBB2, CD44, PDCD4, ZEB2, EZH2, GLS, KIF23, PROC, RDX, MARCKS
